OR52E8 (Homo sapiens): relations recorded in Comparative Toxicogenomics Database

OR52E8 is affected by 4,4'-sulfonyldiphenol [PMID 31601247]; aflatoxin B1 [PMID 27153756]; benzo[a]pyrene [PMID 27901495].